Relations of Homo sapiens NEB in Comparative Toxicogenomics Database, through Pathway Commons
This database curates links between chemicals and genes. Its gene-to-gene pairs are inferred by rule, often only because both genes are linked to the same chemical, so the cited papers may not show a direct effect.

NEB has its expression controlled by NOG [PMID 27188386]; PPARA [PMID 19710929].
NEB is affected by 17beta-estradiol [PMID 19484750, 20106945]; 2,3,7,8-tetrachlorodibenzodioxine [PMID 20106945, 26290441, 32109520]; CGP 52608 [PMID 28238834]; FR900359 [PMID 37730182]; Heliotrine [PMID 26100227]; Lactic Acid [PMID 30851411]; N(alpha)-methyl-L-tryptophan [PMID 31054353]; O-methyleugenol [PMID 32234424]; Senkirkine [PMID 26100227]; acrylamide [PMID 32763439]; aflatoxin B1 [PMID 22100608]; aldehyde [PMID 25014914]; all-trans-retinoic acid [PMID 33167477]; aristolochic acid A [PMID 33212167]; benzo[a]pyrene [PMID 32234424]; butanal [PMID 26079696]; caffeine [PMID 35688186]; cyclosporin A [PMID 20106945, 27989131]; dorsomorphin [PMID 27188386]; doxorubicin [PMID 29803840]; endosulfan [PMID 26615145]; pentanal [PMID 26079696]; phenobarbital [PMID 19159669]; pirinixic acid [PMID 19710929]; propanal [PMID 26079696].
NEB is affected by pyrrolizidine alkaloid [PMID 26100227]; quercetin [PMID 19207037, 21632981]; senecionine [PMID 26100227]; silicon dioxide [PMID 25895662]; sodium arsenite [PMID 28589171]; sunitinib [PMID 31533062]; urethane [PMID 28818685]; valproic acid [PMID 24383497, 26272509, 27188386].
NEB is in a complex with RORA.